Curated chemical-gene interactions, Comparative Toxicogenomics Database
Organism: Bos taurus

The compound results in decreased glycation of protein:
- ALB (PMID 24140466)

The compound results in decreased expression of mRNA:
- EDN1 (PMID 16680075)

The compound results in increased expression of mRNA:
- NOS3 (PMID 16680075)

Interactions in context:
- the compound inhibits the reaction [2,2'-azobis(2-amidinopropane) results in increased oxidation of ALB protein] (PMID 26785345)

Effects on cell and tissue processes:
- the compound inhibits the reaction [[Freund's Adjuvant co-treated with COL2A1 protein] results in decreased glutathione peroxidase activity], in Spleen (PMID 17216602)
- the compound inhibits the reaction [[Freund's Adjuvant co-treated with COL2A1 protein] results in increased lipid catabolic process], in Serum (PMID 17216602)
- the compound inhibits the reaction [[Freund's Adjuvant co-treated with COL2A1 protein] results in increased lipid catabolic process], in Kidney (PMID 17216602)
- the compound inhibits the reaction [[Freund's Adjuvant co-treated with COL2A1 protein] results in increased protein oxidation], in Serum (PMID 17216602)
- the compound inhibits the reaction [[Freund's Adjuvant co-treated with COL2A1 protein] results in increased protein oxidation], in Liver (PMID 17216602)
- the compound inhibits the reaction [[Freund's Adjuvant co-treated with COL2A1 protein] results in decreased superoxide dismutase activity], in Kidney (PMID 17216602)

Compound: Plant Extracts (MeSH D010936)
